A pathway curated in 15 organisms.

Members:
- Indoleacetamide hydrolase (EC 3.5.1.-), 11 proteins
- Tryptophan 2-monooxygenase (EC 1.13.12.3), 7 proteins: L-tryptophan + O2 = indole-3-acetamide + CO2 + H2O
- Indole-3-pyruvate decarboxylase (EC 4.1.1.74), 2 proteins: indole-3-pyruvate + H(+) = indole-3-acetaldehyde + CO2
- L-tryptophan--pyruvate aminotransferase 1 (EC 2.6.1.27, 2.6.1.99), 1 protein: L-tryptophan + 2-oxoglutarate = indole-3-pyruvate + L-glutamate; L-tryptophan + pyruvate = indole-3-pyruvate + L-alanine
- Tryptophan aminotransferase-related protein 1 (EC 2.6.1.27, 2.6.1.99), 1 protein: L-tryptophan + 2-oxoglutarate = indole-3-pyruvate + L-glutamate; L-tryptophan + pyruvate = indole-3-pyruvate + L-alanine
- Tryptophan aminotransferase-related protein 2 (EC 2.6.1.27, 2.6.1.99), 1 protein: L-tryptophan + 2-oxoglutarate = indole-3-pyruvate + L-glutamate; L-tryptophan + pyruvate = indole-3-pyruvate + L-alanine
- Probable indole-3-pyruvate monooxygenase YUCCA1 (EC 1.14.13.168), 1 protein: indole-3-pyruvate + NADPH + O2 + H(+) = (indol-3-yl)acetate + CO2 + NADP(+) + H2O
- Probable indole-3-pyruvate monooxygenase YUCCA10 (EC 1.14.13.168), 1 protein: indole-3-pyruvate + NADPH + O2 + H(+) = (indol-3-yl)acetate + CO2 + NADP(+) + H2O
- Probable indole-3-pyruvate monooxygenase YUCCA11 (EC 1.14.13.168), 1 protein: indole-3-pyruvate + NADPH + O2 + H(+) = (indol-3-yl)acetate + CO2 + NADP(+) + H2O
- Indole-3-pyruvate monooxygenase YUCCA2 (EC 1.14.13.168), 1 protein: indole-3-pyruvate + NADPH + O2 + H(+) = (indol-3-yl)acetate + CO2 + NADP(+) + H2O
- Probable indole-3-pyruvate monooxygenase YUCCA3 (EC 1.14.13.168), 1 protein: indole-3-pyruvate + NADPH + O2 + H(+) = (indol-3-yl)acetate + CO2 + NADP(+) + H2O
- Probable indole-3-pyruvate monooxygenase YUCCA4 (EC 1.14.13.168), 1 protein: indole-3-pyruvate + NADPH + O2 + H(+) = (indol-3-yl)acetate + CO2 + NADP(+) + H2O
- Probable indole-3-pyruvate monooxygenase YUCCA5 (EC 1.14.13.168), 1 protein: indole-3-pyruvate + NADPH + O2 + H(+) = (indol-3-yl)acetate + CO2 + NADP(+) + H2O
- Indole-3-pyruvate monooxygenase YUCCA6 (EC 1.14.13.168), 1 protein: indole-3-pyruvate + NADPH + O2 + H(+) = (indol-3-yl)acetate + CO2 + NADP(+) + H2O
- Probable indole-3-pyruvate monooxygenase YUCCA7 (EC 1.14.13.168), 1 protein: indole-3-pyruvate + NADPH + O2 + H(+) = (indol-3-yl)acetate + CO2 + NADP(+) + H2O
- Probable indole-3-pyruvate monooxygenase YUCCA8 (EC 1.14.13.168), 1 protein: indole-3-pyruvate + NADPH + O2 + H(+) = (indol-3-yl)acetate + CO2 + NADP(+) + H2O
- Probable indole-3-pyruvate monooxygenase YUCCA9 (EC 1.14.13.168), 1 protein: indole-3-pyruvate + NADPH + O2 + H(+) = (indol-3-yl)acetate + CO2 + NADP(+) + H2O
- Tryptophan aminotransferase-related protein 1 (EC 2.6.1.27), 1 protein: L-tryptophan + 2-oxoglutarate = indole-3-pyruvate + L-glutamate
- Tryptophan aminotransferase-related protein 2 (EC 2.6.1.27), 1 protein: L-tryptophan + 2-oxoglutarate = indole-3-pyruvate + L-glutamate

Pathway: auxin biosynthesis (plant hormone metabolism).
